Model of the C1 metabolism of aerobic and facultatively aerobic methanol utilizers (A), and of methanol-utilizing methanogens and acetogens (B)
Prerequisites for amplicon pyrosequencing of microbial methanol utilizers in the environment. Steffen Kolb, et al. Front Microbiol. 2013;4:268. PMC3763247, F1

Model of the C1 metabolism of aerobic and facultatively aerobic methanol utilizers (A), and of methanol-utilizing methanogens and acetogens (B). Various Bacteria that employ PQQ MDH and PQQ MDH2 utilize nitrate besides molecular oxygen, and are, thus, facultative aerobes. Red, enzymatic reactions indicative for methanol utilization. Gray, metabolic crossing points to anabolic pathways. Structural genes are targets for the molecular assessment of methanol-utilizing microorganisms in the environment. PQQ MDH, PQQ-dependent methanol dehydrogenase; PQQ MDH2, alternative PQQ-dependent methanol dehydrogenase in Methylibium andBurkholderia strains; FAD AO, FAD-dependent alcohol oxidoreductase; MDO, methanol oxidoreductase; NAD MDH, NAD-dependent methanol dehydrogenase; FAE1, tetrahydromethanopterin-dependent formaldehyde activating enzyme; MCH, tetrahydromethanopterin-dependent methenyl-methylene cyclohydrolase; FaDH, formaldehyde dehydrogenase; GSH, glutathione-dependent formaldehyde oxidation; MySH, mycothiol-dependent oxidation of formaldehyde in yeast; CH2 = HF4, methylene tetrahydrofolate; CH3-THF, methyl-tetrahydrofolate; CH3-CoM, methyl-coenzyme M; CH3OH, methanol; CH2O, formaldehyde; COOH formate; CO2, carbon dioxide; CO, carbon monoxide; CH3CO–S–CoA, acetyl coenzyme A; CH3COOH, acetic acid. Biomass, assimilation of carbon occurs at the level of formaldehyde and/or on carbon dioxide in aerobic methylotrophs; pathways involved are the Calvin–Benson–Bassham cycle, ribulose-monophosphate pathway, and the serine cycle. Assimilation of carbon in methanogens is mediated by a unique reductive acetyl-CoA-pathway, whereas acetogens form acetyl-CoA as an intermediate that can be used for biosnthesis. This figure is based on previous articles (; ; ; ; ; ; ; ).

Automatic matches of the figure's words to Homo sapiens gene names (unchecked): MDH2, BRCA2, FANCD2, PSEN1, PMCH
